Proteolytic processing of APP and the NOTCH receptor by Gamma-secretase
Chemical Biology, Molecular Mechanism and Clinical Perspective of γ-Secretase Modulators in Alzheimer’s Disease. Bruno Bulic, et al. Curr Neuropharmacol. 2011 Dec;9(4):598-622. PMC3391656, F1

Proteolytic processing of APP and the NOTCH receptor by γ-secretase. The Aβ peptide is derived by sequential proteolysis from APP, a ubiquitously expressed type I transmembrane protein. In the amyloidogenic pathway, APP molecules are first cleaved at the cell surface or in early endosomes by β-secretase (BACE1), a membrane bound aspartyl protease, generating a large, soluble ectodomain, APPs-β, and a membrane-bound fragment, C99, that defines the N-terminus of the Aβ sequence []. Subsequent cleavage of C99 by the aspartyl protease γ-secretase approximately in the middle of the TMD generates the C-terminus of the Aβ peptide and releases Aβ from APP. γ- secretase generates Aβ peptides of varying length elongated or truncated at the C-terminus, with peptides ending after 40 and 42 amino acids being the predominant species. In addition to cleavage in the middle of the TMD (γ-cleavage), γ-secretase cleaves close to the cytosolic border of the membrane (ε-cleavage). This cleavage liberates the APP intracellular domain (AICD), which may have a function in transcriptional regulation []. The NOTCH receptor is synthesized as a 300 kDa precursor that is cleaved by a furin-like convertase in the trans- Golgi compartment and assembled into a mature heterodimer receptor through non-covalent linkage of the resulting protein fragments (S1 cleavage) [, ]. At the cell surface, binding of DSL family ligands (Delta/Jagged) induces shedding of the ectodomain by the metalloprotease ADAM10 (S2 cleavage). The resulting, membrane-bound C-terminal fragment termed NOTCH extracellular truncation (NEXT) undergoes cleavage by γ-secretase at the cytosolic border of the membrane (S3 cleavage), which releases the NOTCH intracellular domain (NICD) into the cytosol. NICD travels to the nucleus where it functions as a transcriptional activator [, ]. Interestingly, γ-secretase also cleaves the NEXT fragment in the middle of the TMD at sites topologically similar to the cleavage sites in APP that generate the Aβ peptides. These cleavages (S4 cleavage) generate the Nβ peptides, predominantly Nβ21 and Nβ25, which are released into the extracellular space []. In addition to NOTCH receptors, a large number of type-1 membrane proteins including NOTCH receptor ligands, APP homologs, ErbB-4, E- and N-cadherin and CD44 have been identified as γ-secretase substrates. Whereas the physiological relevance of γ-secretase-mediated cleavage events in many of these substrates remains to be clarified, suppression of NOTCH receptor processing and signaling has been shown to result in dramatic phenotypes in a variety of organisms [].

Automatic matches of the figure's words to Homo sapiens gene names (unchecked): TCEA1, ADAM10, NOTCH4, APP, NOTCH3, NOTCH2, NOTCH1
